# Carnosifloside VI
KEGG compound C08792

Properties:
Formula: C48H80O18
Exact mass: 944.5345
Mol weight: 945.14

Classification:
Phytochemical compounds > Terpenoids > Triterpenoids (C30) > Others

Cross-references:
CAS: 109985-95-7
PubChem: 10985
KNApSAcK: C00003681
NIKKAJI: J581.081G
